SLC2A3 (solute carrier family 2 (facilitated glucose transporter), member 3)
Signalling relations curated in SPIKE. Organism: Homo sapiens.

- Upstream: HIF-1 activates (+) SLC2A3 by transcription regulation [Hirota 2002, PMID 14517667]
- Interacts with: GOLGB1 (IP) [PMID 16169070]